Enzyme: ABC-type taurine transporter
EC 7.6.2.7
Class: Translocases > Catalysing the translocation of other compounds > Linked to the hydrolysis of a nucleoside triphosphate
Systematic name: ATP phosphohydrolase (ABC-type, taurine-importing)
Also called: tauABC (gene names); taurine ABC transporter; taurine-transporting ATPase

Reaction:
* ATP + H2O + taurine-[taurine-binding protein][side 1] = ADP + phosphate + taurine[side 2] + [taurine-binding protein][side 1]

Substrates:
* ATP; H2O; taurine-[taurine-binding protein][side 1]

Products:
* ADP; phosphate; taurine[side 2]; [taurine-binding protein][side 1]

Pathways:
* Sulfur metabolism (map00920)

Comment:
* An ATP-binding cassette (ABC) type transporter, characterized by the presence of two similar ATP-binding domains/proteins and two integral membrane domains/proteins. Does not undergo phosphorylation during the transport process. A bacterial enzyme that interacts with an extracytoplasmic substrate binding protein and mediates the high affinity uptake of taurine. In Escherichia coli the enzyme imports a range of sulfonates (including taurine) that can be used as a source of sulfur.

Orthologs:
* taurine transport system ATP-binding protein (tauB, K10831): E. coli tauB

History:
* EC 7.6.2.7 created 2000 as EC 3.6.3.36, transferred 2018 to EC 7.6.2.7

References:
* van der Ploeg JR et al. Identification of sulfate starvation-regulated genes in Escherichia coli: a gene cluster involved in the utilization of taurine as a sulfur source. J Bacteriol 178:5438-46 (1996) PMID:8808933
